MNXR104598: Sink stcoa

Reaction: octadecanoyl-CoA [side 1] = octadecanoyl-CoA [side 2]
Mass and charge balanced. Transport between compartments.
Compounds:
- octadecanoyl-CoA (MNXM1104352; chebi:57394), C39H66N7O17P3S, charge -4, SMILES CCCCCCCCCCCCCCCCCC(=O)SCCNC(=O)CCNC(=O)[C@H](O)C(C)(C)COP(=O)([O-])OP(=O)([O-])OC[C@H]1O[C@@H](N2C=NC3=C2N=CN=C3N)[C@H](O)[C@@H]1OP(=O)([O-])[O-]

The same reaction in each source database:
- BiGG SK_stcoa_c (Sink stcoa): Stearoyl-CoA (n-C18:0CoA) [model boundary] = Stearoyl-CoA (n-C18:0CoA) [cytosol]
- BiGG STCOAtx (Fatty acid intracellular transport): Stearoyl-CoA (n-C18:0CoA) [peroxisome] = Stearoyl-CoA (n-C18:0CoA) [cytosol]
- VMH STCOAtx: Stearoyl-CoA (n-C18:0CoA) [cytosol] => Stearoyl-CoA (n-C18:0CoA) [peroxisome]
